Possible Homo sapiens genes, matched automatically to the figure's text: BRCA1, E2F4, RAD51
Possible Mus musculus genes, matched automatically to the figure's text: Brca1, E2f4, Rad51

Caption: In this figure, PARPis and anti-VEGF/VEGFRi cooperate to induce HRD. The hypoxia-inducible factor (HIF1) increases VEGF expression, which interacts with neuropilins (NRPs), and VEGF/NRP signaling promotes homologous recombination (HR) through the Hippo pathway transducers YAP/TAZ, which activate the RAD51 promoter via the transcription factor TEAD. In contrast, hypoxia inhibits RAD51 via transcriptional repressor E2F4/p130 or inhibits BRCA1 by epigenetic silencing, leading to impaired HR. Thus, hypoxia exhibits contradictory actions, inhibition, or activation of HR. In this context, anti-VEGF agents or VEGFR inhibitors (VEGFRis) suppress VEGF/NRP signaling, causing impaired HR, whereas PARPis inhibit BRCA1 and RAD51 expression via increased formation of the transcriptional repressor E2F4/p130, resulting in enhanced HRD. Thus, PARPis and anti-VEGF/VEGFRi can cooperate to elicit the HRD phenotype to achieve additive or synergistic effects.
Paper: Clinical Landscape of PARP Inhibitors in Ovarian Cancer: Molecular Mechanisms and Clues to Overcome Resistance. Satoru Kyo, et al. Cancers (Basel). 2022 May;14(10):2504. PMC9139943, F4
Pathway figure: Clinical Landscape of PARP Inhibitors in Ovarian Cancer: Molecular Mechanisms and Clues to Overcome Resistance
